MNXR202099: reaction in the MetaNetX namespace

Reaction: PMF [side 1] + 1-acyl-sn-glycero-3-phospho-(1'-sn-glycerol) [side 1] = PMF [side 2] + 1-acyl-sn-glycero-3-phospho-(1'-sn-glycerol) [side 2]
Mass and charge balanced. Transport between compartments.
Compounds:
- PMF (MNXM01; mnx:PMF), H, charge 1, SMILES [H+]
- 1-acyl-sn-glycero-3-phospho-(1'-sn-glycerol) (MNXM97181; chebi:64840), C7H13O9P*, charge -1, SMILES [*]C(=O)OC[C@@H](O)COP(=O)([O-])OC[C@@H](O)CO

The same reaction in each source database:
- Rhea 74443: 1-acyl-sn-glycero-3-phospho-(1'-sn-glycerol)(out) + H(+)(out) = 1-acyl-sn-glycero-3-phospho-(1'-sn-glycerol)(in) + H(+)(in)
